Organism: Arabidopsis thaliana
Source: AraCyc PMN 17

Reactions in order:
1. (2E,6E)-farnesyl pyrophosphate + 3 isopentenyl pyrophosphate => all-trans-hexaprenyl pyrophosphate + 3 pyrophosphate (EC 2.5.1.83)
   enzyme: all-trans-hexaprenyl diphosphate synthase, encoded by SPS1 (AT1G78510); located in endoplasmic reticulum; evidence: PMID 12437513, 15653808, 15784989. Note: The Arabidopsis thaliana SPS1 gene was shown to encode a protein with polyprenyl diphosphate synthase activity [PMID 12437513, 15653808]. This was assessed both by phenotypical complementation of the Schizosaccharomyces pombe mutant strain Δdps1 and Δdls1 [PMID 15653808] (note that the recombinant protein was a 45-aminoacid mitochondrial targeting signal from Ppt1, which is known to be located in the mitochondria) and the purification and assay of a recombinant form of the protein [PMID 12437513]. In the latter experiment, it was shown that the enzyme can use FPP or GGPP as substrate and catalyzes the formation of a variety of polyprenyl diphosphate products ranging from C25 (geranylgeranyl pyrophosphate) to C45 (all-trans-nonaprenyl diphosphate) (SPP) but the majority is released as SPP especially when GGPP is used as the substrate [PMID 12437513]. Further enzyme characterization demonstrated that GGPP is preferred as a substrate over FPP [PMID 12437513]. Arabidopsis thaliana possesses two isozymes that catalyze the same reaction. SPS2 supplies the precursor of the plastoquinone side-chain, while SPS1 contributes to the biosynthesis of the ubiquinone side-chain [PMID 15784989].
   enzyme: hexaprenyl-diphosphate synthase [(2E,6E)-farnesyl-diphosphate specific], encoded by AT1G36623
   enzyme: all-trans-hexaprenyl diphosphate synthase, encoded by SPS2 (AT1G17050); located in chloroplast; evidence: PMID 15653808, 12437513, 15784989. Note: The Arabidopsis thaliana SPS2 gene was shown to encode a protein with polyprenyl diphosphate synthase activity [PMID 15653808]. This was assessed by phenotypical complementation of the Schizosaccharomyces pombe mutant strains Δdps1 and Δdls1 [PMID 15653808] (note that the recombinant protein was a 45-aminoacid mitochondrial targeting signal from Ppt1, which is known to be located in the mitochondria) and the purification and assay of a recombinant form of the protein [PMID 12437513]. Arabidopsis thaliana possesses two isozymes that catalyze the same reaction. SPS2 supplies the precursor of the plastoquinone side-chain, while SPS1 contributes to the biosynthesis of the ubiquinone side-chain [PMID 15784989]. Characterization of the enzyme in vitro shows that SPS2 can use FPP or GGPP as substrates and catalyzes the formation of a variety of polyprenyl diphosphate products ranging from C25 (geranylgeranyl pyrophosphate) to C45 (all-trans-nonaprenyl diphosphate) (SPP) but the majority is released as SPP [PMID 15784989], especially when GGPP is used as the substrate. GGPP is the preferred substrate over FPP for SPS2 [PMID 15784989] and SPS1[PMID 12437513]

Genes (3): SPS1, AT1G36623, SPS2

This is the pathway all-trans-hexaprenyl pyrophosphate biosynthesis

Identifier: HEXPPSYN-PWY
Pathway class: All-trans Polyprenyl Diphosphate Biosynthesis
References: PMID 8674971, 7022156, 9324242

Summary:
Supporting evidence for this pathway in Arabidopsis thaliana col: Enzyme(s) that catalyzes one or more of the key reactions in this pathway were predicted in Arabidopsis thaliana col. Summary from MetaCyc: In this pathway multiple units of isopentenyl pyrophosphate (IPP) undergo a series of polymerizations to form a polyisoprenoid chain. The sequential addition of isoprenyl units to (2E,6E)-farnesyl pyrophosphate is performed by polyprenyl diphosphate synthase enzymes such as the Escherichia coli enzyme octaprenyl diphosphate synthase. Additional isoprenoid units are added to a maximal length that is determined by the specific enzyme. Most organisms generate polyprenyl chains of predominantly one length. Once completed, the polyprenyl chain is incorporated into other molecules, such as quinones. The enzyme that attaches the polyprenyl chain to the quinone precursor molecule does not have a preference towards a particular length. Thus, the length of the polyprenyl chain in the mature quinone molecule is determined by the predominant polyprenyl diphosphate synthase enzyme of the organism. In most organisms there is one type of a predominant quinone, with a specific polyprenyl chain length. However, most organisms also have minor amounts of quinones with a different polyprenyl chain length. Quinones that contain a chain of 6 isoprenyl units are not common in bacteria, although they are quite common in yeast. Among the bacteria whose primary quinone contains a 6-isoprenyl chain are members of the Gram-negative genera Helicobacter pylori [PMID 8674971], Capnocytophaga and Desulfovibrio, as well as some members of the Gram-positive genus Staphylococcus. For a review detailing the polyprenyl chain length distribution in different bacteria, see [PMID 7022156]. In Saccharomyces cerevisiae the initial addition of two isoprenyl units to form (2E,6E)-farnesyl pyrophosphate is catalyzed by farnesyl diphosphate synthase, encoded by YJL167W. An additional unit is added by farnesyltranstransferase (encoded by YPL069C), resulting in formation of geranylgeranyl pyrophosphate. The last enzyme in this pathway is hexaprenyl diphosphate synthase (encoded by YBR003W), which adds additional isoprenoid units to a maximal length of 6 units. When yeast COQ1 mutants are complemented with homologs from other organisms, ubiquinone biosynthesis is restored, but the tail lenghth of the quinone depends on the source of the enzyme [PMID 9324242].
